Riboflavin biosynthesis in Bacillus anthracis (strain A0248)

Class: Cofactor biosynthesis

Sub-pathway: 2-hydroxy-3-oxobutyl phosphate from D-ribulose 5-phosphate
Step 1 of 1: Riboflavin biosynthesis protein RibBA, gene ribBA (BAA_4355), UniProt C3P7P7, EC 4.1.99.12, 3.5.4.25
  D-ribulose 5-phosphate = (2S)-2-hydroxy-3-oxobutyl phosphate + formate + H(+) [RHEA:18457]
  GTP + 4 H2O = 2,5-diamino-6-hydroxy-4-(5-phosphoribosylamino)-pyrimidine + formate + 2 phosphate + 3 H(+) [RHEA:23704]
  Cofactors: Mg(2+), Mn(2+), Zn(2+)
  Evidence for the pathway: by sequence model

Sub-pathway: 5-amino-6-(D-ribitylamino)uracil from GTP
Step 1 of 4: Riboflavin biosynthesis protein RibBA, gene ribBA (BAA_4355), UniProt C3P7P7, EC 4.1.99.12, 3.5.4.25
  D-ribulose 5-phosphate = (2S)-2-hydroxy-3-oxobutyl phosphate + formate + H(+) [RHEA:18457]
  GTP + 4 H2O = 2,5-diamino-6-hydroxy-4-(5-phosphoribosylamino)-pyrimidine + formate + 2 phosphate + 3 H(+) [RHEA:23704]
  Cofactors: Mg(2+), Mn(2+), Zn(2+)
  Function: Catalyzes the conversion of D-ribulose 5-phosphate to formate and 3,4-dihydroxy-2-butanone 4-phosphate.
  Function: Catalyzes the conversion of GTP to 2,5-diamino-6-ribosylamino-4(3H)-pyrimidinone 5'-phosphate (DARP), formate and pyrophosphate.
  Evidence for the pathway: by sequence model

Sub-pathway: riboflavin from 2-hydroxy-3-oxobutyl phosphate and 5-amino-6-(D-ribitylamino)uracil
Step 1 of 2: 6,7-dimethyl-8-ribityllumazine synthase, gene ribH (BAA_4357), UniProt C3P7P8, EC 2.5.1.78
  (2S)-2-hydroxy-3-oxobutyl phosphate + 5-amino-6-(D-ribitylamino)uracil = 6,7-dimethyl-8-(1-D-ribityl)lumazine + phosphate + 2 H2O + H(+) [RHEA:26152]
  Function: Catalyzes the formation of 6,7-dimethyl-8-ribityllumazine by condensation of 5-amino-6-(D-ribitylamino)uracil with 3,4-dihydroxy-2-butanone 4-phosphate. This is the penultimate step in the biosynthesis of riboflavin.
  Evidence for the pathway: by sequence model
